Caption: The Rab cycle. The newly synthesized Rab protein associates with Rab escort protein (REP) that directs it to Rab geranylgeranyl transferase (RabGGT) to receive its prenyl tails (red wavy lines). REP delivers the Rab to its target membrane. Throughout this process, the Rab is GDP-bound. A guanine nucleotide exchange factor (GEF) catalyzes exchange of GDP for GTP to activate the Rab. The GTP-bound Rab interacts with effector proteins that mediate membrane traffic in the pathway regulated by its associated Rab. The Rab then interacts with its associated GTPase activating protein (GAP) that catalyzes hydrolysis of GTP to GDP by the Rab. The Rab is then removed from the membrane by guanine nucleotide dissociation inhibitor (GDI) in preparation for the next cycle. The insertion of the Rab into the target membrane is mediated by a GDI dissociation factor (GDF) that releases the Rab from GDI. Loss-of-function mutations at each of the above steps produce disease phenotypes as indicated by the red text boxes.
Paper: Role of Rab GTPases in Membrane Traffic and Cell Physiology. ALEX H. HUTAGALUNG, et al. Physiol Rev. ;91(1):119-149. PMC3710122, FIG. 2
Pathway figure: Rab cycle
